The mechanism of metformin reduces oxidative stress and decreases proliferation of HConFs against fibrosis
Eye Drops of Metformin Prevents Fibrosis After Glaucoma Filtration Surgery in Rats via Activating AMPK/Nrf2 Signaling Pathway. Xueru Li, et al. Front Pharmacol. 2020;11:1038. PMC7438907, F8

Schematic illustration of the mechanism of metformin reduces oxidative stress and decreases proliferation of HConFs against fibrosis. Briefly, metformin obviously promotes antioxidant defense, inhibits proliferation via activating AMPK/Nrf2 axis and the downregulation of inflammatory biomarkers to improves issues repair potential.

Automatic matches of the figure's words to Homo sapiens gene names (unchecked): PRKAG2, PRKAA1, PRKAA2, PRKAB1, PRKAB2, PRKAG1, PRKAG3
